# Salmonella PipA/GogA/GtgA to TNF-NFKB signaling pathway
KEGG network element N01122, Homo sapiens
Type: Pathogen

Definition
PipA -| RELA

Steps
1) PipA (pipA) inhibits RELA.

Perturbants
K23941 (PipA)  pipA; PipA/GogA/GtgA family effector protease

Genes
RELA; RELA proto-oncogene, NF-kB subunit (GeneID 5970)

Network maps
TNF signaling (nt06516)
Salmonella (nt06181)

Pathways
Salmonella infection (hsa05132)

Diseases
Salmonellosis (H00113)

References
Sun H et al. A Family of Salmonella Type III Secretion Effector Proteins Selectively Targets the NF-kappaB Signaling Pathway to Preserve Host Homeostasis. PLoS Pathog 12:e1005484 (2016) doi:10.1371/journal.ppat.1005484
